References for The Bilirubin Transporter (BRT) Family (TC 2.A.65)
============================================================

Battiston, L., S. Passamonti, A. Macagno, and G.L. Sottocasa. (1998). The bilirubin-binding motif of bilitranslocase and its relation to conserved motifs in ancient biliproteins. Biochem. Biophys. Res. Commun. 247: 687-692.
Brandoni, A., G. Di Giusto, R. Franca, S. Passamonti, and A.M. Torres. (2010). Expression of kidney and liver bilitranslocase in response to acute biliary obstruction. Nephron Physiol 114: p35-40.
Passamonti, S., L. Battiston, and G.L. Sottocasa. (1999). On the mechanism of bilitranslocase transport inactivation by phenylmethylsulphonyl fluoride. Mol. Membr. Biol. 16: 167-172.
Passamonti, S., M. Terdoslavich, A. Margon, A. Cocolo, N. Medic, F. Micali, G. Decorti, and M. Franko. (2005). Uptake of bilirubin into HepG2 cells assayed by thermal lens spectroscopy. Function of bilitranslocase. FEBS J. 272: 5522-5535.
Perdih, A., A. Roy Choudhury, S. Zuperl, E. Sikorska, I. Zhukov, T. Solmajer, and M. Novič. (2012). Structural analysis of a Peptide fragment of transmembrane transporter protein bilitranslocase. PLoS One 7: e38967.
Petrussa, E., E. Braidot, M. Zancani, C. Peresson, A. Bertolini, S. Patui, V. Casolo, S. Passamonti, F. Macrì, and A. Vianello. (2010). Immunohistochemical localisation of a putative flavonoid transporter in grape berries. Methods Mol Biol 643: 291-306.
Roy Choudhury, A., A. Perdih, S. Zuperl, E. Sikorska, T. Solmajer, S. Jurga, I. Zhukov, and M. Novič. (2013). Structural elucidation of transmembrane transporter protein bilitranslocase: conformational analysis of the second transmembrane region TM2 by molecular dynamics and NMR spectroscopy. Biochim. Biophys. Acta. 1828: 2609-2619.
Roy Choudhury, A., E. Sikorska, J. van den Boom, P. Bayer, &.#.3.2.1.;. Popenda, K. Szutkowski, S. Jurga, M. Bonomi, A. Sali, I. Zhukov, S. Passamonti, and M. Novič. (2015). Structural Model of the Bilitranslocase Transmembrane Domain Supported by NMR and FRET Data. PLoS One 10: e0135455.
Szutkowski, K., E. Sikorska, I. Bakanovych, A.R. Choudhury, A. Perdih, S. Jurga, M. Novič, and I. Zhukov. (2019). Structural Analysis and Dynamic Processes of the Transmembrane Segment Inside Different Micellar Environments-Implications for the TM4 Fragment of the Bilitranslocase Protein. Int J Mol Sci 20:.
Ziberna, L., F. Tramer, S. Moze, U. Vrhovsek, F. Mattivi, and S. Passamonti. (2012). Transport and bioactivity of cyanidin 3-glucoside into the vascular endothelium. Free Radic Biol Med 52: 1750-1759.
Župerl, &.#.3.5.2.;., S. Fornasaro, M. Novič, and S. Passamonti. (2011). Experimental determination and prediction of bilitranslocase transport activity. Anal Chim Acta 705: 322-333.